MNXR176026: RXN-11409.c

Reaction: GTP + Hydrogen oxide = 8-oxo-GTP
Not balanced or not checked.
Compounds:
- GTP (MNXM1103553; chebi:37565), C10H12N5O14P3, charge -4, SMILES NC1=NC2=C(N=CN2[C@@H]2O[C@H](COP(=O)([O-])OP(=O)([O-])OP(=O)([O-])[O-])[C@@H](O)[C@H]2O)C(=O)N1
- Hydrogen oxide (MNXM1108316; seedM:cpd17154), HO, charge 0, SMILES [H]O
- 8-oxo-GTP (MNXM1371550; seedM:cpd23375), C10H12N5O15P3, charge -4, SMILES NC1=NC(=O)C2=C(N1)N([C@@H]1O[C@H](COP(=O)([O-])OP(=O)([O-])OP(=O)([O-])O)[C@@H](O)[C@H]1O)C(=O)[N-]2

The same reaction in each source database:
- ModelSEED rxn21790 (RXN-11409.c): GTP + Hydrogen oxide = 2 H+ + 8-oxo-GTP
